MNXR206420: reaction in the MetaNetX namespace

Reaction: PMF (MNXM01) [side 1] + Probenecid Acyl Beta-D-Glucuronide (MNXM1560733) [side 1] = PMF (MNXM01) [side 2] + Probenecid Acyl Beta-D-Glucuronide (MNXM1560733) [side 2]
Mass and charge balanced. Transport between compartments.
Compounds:
- PMF (MNXM01; mnx:PMF), H, charge 1, SMILES [H+]
- Probenecid Acyl Beta-D-Glucuronide (MNXM1560733; vmhM:prob_glc), C19H26NO10S, charge -1, SMILES CCCN(CCC)S(=O)(=O)C1=CC=C(C(=O)O[C@@H]2OC(C(=O)[O-])[C@@H](O)[C@H](O)[C@H]2O)C=C1

The same reaction in each source database:
- VMH PROB_GLCt2: h [extracellular] + Probenecid Acyl Beta-D-Glucuronide [extracellular] => h [cytosol] + Probenecid Acyl Beta-D-Glucuronide [cytosol]
- VMH PROB_GLCt2pp: h [periplasm] + Probenecid Acyl Beta-D-Glucuronide [periplasm] => h [cytosol] + Probenecid Acyl Beta-D-Glucuronide [cytosol]
